Ortholog: Mastadenovirus fiber protein
KEGG ortholog K19262
Symbol: L5

Pathways
- Virion - Adenovirus (map03267)

Functional classification
- KEGG Orthology (KO) > Brite Hierarchies > Protein families: signaling and cellular processes > Glycosaminoglycan binding proteins
- KEGG Orthology (KO) > Brite Hierarchies > Viral protein families > Viral proteins
- Glycosaminoglycan binding proteins > Heparan sulfate / Heparin > Microbial pathogens
- Viral proteins > dsDNA viruses > Human adenovirus
- Virus entry [br03220.html] > Viral entry protein - human receptor protein interactions

References
- Herisse J and Galibert F. Nucleotide sequence of the EcoRI E fragment of adenovirus 2 genome. Nucleic Acids Res 9:1229-40 (1981) PMID:6262722
- Mitraki A et al. Review: conformation and folding of novel beta-structural elements in viral fiber proteins: the triple beta-spiral and triple beta-helix. J Struct Biol 137:236-47 (2002) doi:10.1006/jsbi.2002.4447
